Possible Homo sapiens genes, matched automatically to the figure's text: CTSL, NLN, PTPN5, ALDH3A2, SGCD, THAS, TBXAS1, MEA1, PAM, LRIT1, SHCBP1, LYST, STATH, GAL, GALP, DHX9, NMT1, SLC6A3, CS

Caption: Pathway to metabolites of Catharanthus roseus. Key metabolites targeted in this study are highlighted in red text. The mean intracellular concentrations measured in this study are reported in blue text. Selected biosynthetic genes are indicated in black. Dashed lines indicate that biosynthetic genes for these steps are unconfirmed. Mauritianin, which is biosynthetically unrelated to the other metabolites targeted, is shown in the inset box. A complete biosynthetic pathway including the full name of the enzymes is shown in SI Appendix, Scheme 1
Paper: Single-cell metabolome and RNA-seq multiplexing on single plant cells. Moonyoung Kang, et al. Proc Natl Acad Sci U S A. 2025 Oct 24;122(43). PMC12582292, S1
Pathway figure: Pathway to metabolites of Catharanthus roseus
